# CCDC12
Organism: Homo sapiens
Identifier: Q8WUD4
Protein name: Coiled-coil domain-containing protein 12

Regulation collected from pathway and interaction resources:
AR (Androgen receptor) regulates transcription of CCDC12 [HTRIdb; PMID 20610535]
Binding partners, no direction known: ATG5 [HINT, HuRI, IntAct; PMID 20562859, 33961781, 32296183]; CRNKL1 [HINT, IntAct, Lit-BM-17; PMID 33961781, 22365833]

Intercellular roles and location: intracellular